A-GALACTOSYLCERAMIDE (cpd22221) in ModelSEED biochemistry

formula C25H46NO8R, charge 0; SMILES *C(=O)N[C@@H](CO[C@@H]1O[C@H](CO)[C@H](O)[C@H](O)[C@H]1O)[C@H](O)/C=C/CCCCCCCCCCCCC

Synonyms: a beta-D-galactosyl-N-acylsphingosine; a galactosylceramide

MetaCyc A-GALACTOSYLCERAMIDE

Formed in:
- UDP-galactose + Ceramides <=> UDP + H+ + A-GALACTOSYLCERAMIDE (rxn17602, EC 2.4.1.47)
- H2O + Sulfatide <=> Sulfate + H+ + A-GALACTOSYLCERAMIDE (rxn19286, EC 3.1.6.8)
- Ceramide + UDP-D-galactopyranose <=> UDP + H+ + A-GALACTOSYLCERAMIDE (rxn44988)
Consumed in:
- H2O + A-GALACTOSYLCERAMIDE <=> beta D-Galactose + Ceramides (rxn19750, EC 3.2.1.46)
- 3-phosphoadenylylsulfate + A-GALACTOSYLCERAMIDE <=> Adenosine 3-5-bisphosphate + H+ + Sulfatide (rxn19751, EC 2.8.2.11)
- H2O + A-GALACTOSYLCERAMIDE <=> Galactose + Ceramide (rxn43529, EC 3.2.1.46)
- 3-phosphoadenylylsulfate + A-GALACTOSYLCERAMIDE <=> Adenosine 3-5-bisphosphate + H+ + galactosylceramide-sulfate (rxn43650, EC 2.8.2.11)
- CMP-N-acetylneuraminate + A-GALACTOSYLCERAMIDE <=> CMP + H+ + Ganglioside-GM4 (rxn44606)
- A-GALACTOSYLCERAMIDE + UDP-D-galactopyranose <=> UDP + H+ + Digalactosylceramide (rxn46384, EC 2.4.1.241)